A KEGG ortholog group

Functional classification
* KEGG Orthology (KO) > Brite Hierarchies > Protein families: genetic information processing > Transcription factors
* Transcription factors > Prokaryotic type > Helix-turn-helix > TetR/AcrR family

This ortholog is TetR/AcrR family transcriptional regulator, tetracycline repressor protein.
KEGG ortholog K18476
Symbol: tetR

Cross-references
* COG: COG1309

References
* Kisker C et al. The complex formed between Tet repressor and tetracycline-Mg2+ reveals mechanism of antibiotic resistance. J Mol Biol 247:260-80 (1995) PMID:7707374
* Saenger W et al. The Tetracycline Repressor-A Paradigm for a Biological Switch. Angew Chem Int Ed Engl 39:2042-2052 (2000) doi:10.1002/1521-3773(20000616)39:12<2042::AID-ANIE2042>3.0.CO;2-C
* Lawley TD et al. Analysis of the complete nucleotide sequence of the tetracycline-resistance transposon Tn10. Plasmid 43:235-9 (2000) doi:10.1006/plas.1999.1458
